MNXR152636: 3-hydroxyacyl-[acyl-carrier-protein] dehydratase (n-C6:0)

Reaction: Trans-Hex-2-enoyl-[acyl-carrier protein] + H2O = (R)-3-Hydroxyhexanoyl-[acyl-carrier protein]
Not balanced or not checked.
EC numbers: 2.3.1.-; 2.3.1.85 (fatty-acid synthase system); 2.3.1.86 (fatty-acyl-CoA synthase system); 4.2.1.58 (Transferred entry: 4.2.1.59); 4.2.1.59 (3-hydroxyacyl-[acyl-carrier-protein] dehydratase)

The same reaction in each source database:
- BiGG 3HAD60 (3-hydroxyacyl-[acyl-carrier-protein] dehydratase (n-C6:0)): H2O H2O + Trans-Hex-2-enoyl-[acyl-carrier protein] = (R)-3-Hydroxyhexanoyl-[acyl-carrier protein]
- BiGG 3HAD60_1 (3-hydroxyacyl-[acyl-carrier-protein] dehydratase (n-C6:0)): H2O H2O + Trans-Hex-2-enoyl-[acyl-carrier protein] = (R)-3-Hydroxyhexanoyl-[acyl-carrier protein]
- BiGG 3HAD61_m (3-hydroxyacyl-[acyl-carrier-protein] dehydratase (C6:1(2E) forming)(mitochondrial)): H2O H2O + Trans-Hex-2-enoyl-[acyl-carrier protein] = (R)-3-Hydroxyhexanoyl-[acyl-carrier protein]
